Pathway figure: Docosahexaenoic acid (DHA) signaling pathway detected by GSEA
Paper: A comparison of machine learning classifiers for dementia with Lewy bodies using miRNA expression data. Daichi Shigemizu, et al. BMC Med Genomics. 2019;12:150. PMC6822471, F4
Text mining of the figure suggests these Homo sapiens genes: PDK1, PIK3C2B, GSK3A, BAD, BCL2L1, BCL2, BIK, BID, BAX, CYCS
Text mining of the figure suggests these Mus musculus genes: Pdk1, Pnpla2, Pik3c2b, Pik3r2, Gsk3a, Bad, Bcl2l1, Bcl2, Bik, Bid, Bax, Cycs

Caption: Docosahexaenoic acid (DHA) signaling pathway detected by GSEA. The DHA signalling pathway was generated through the use of IPA (QIAGEN Inc., https://www.qiagenbioinformatics.com/products/ingenuity-pathway-analysis)
